mevalonate pathway I (eukaryotes and bacteria)

Organism: Arabidopsis thaliana
Source: AraCyc PMN 17

Identifier: PWY-922
Pathway class: Mevalonate Pathways
Part of: superpathway of geranylgeranylpyrophosphate biosynthesis I (via mevalonate)
Linked pathways: prenyl pyrophosphate -> geranyl pyrophosphate biosynthesis -> trans-zeatin biosynthesis -> trans, trans-farnesyl pyrophosphate biosynthesis -> geranylgeranyl pyrophosphate biosynthesis -> cis-zeatin biosynthesis
References: PMID 10584331, 12735695, 12736259, 8566777, 1685759, 8123686, 15233626, 10333388, 15618432, 7958957, 10794536, 10344201, 9484444, 23378249, 30224495, 24375100, 24327557

Summary:
Supporting evidence for this pathway in Arabidopsis thaliana col: This pathway is on the list of Ubiquitous Plant Pathways (UPP) that was generated for the COMET project, which includes pathways that are thought to be present in all or most land plants. All UPP pathways are automatically imported into databases regardless of Pathologic predictions. Summary from MetaCyc: General Background The biosynthesis of isopentenyl pyrophosphate (isopentenyl pyrophosphate, IPP) can occur via two distinct routes: the mevalonate pathway (MVA pathway, such as this pathway) and the methylerythritol phosphate pathway (MEP pathway). In the former, IPP is synthesized from the condensation of three acetyl-CoA molecules; in contrast, in the MEP pathway IPP is synthesized via the condensation of pyruvate and D-glyceraldehyde 3-phosphate. For many years, the MVA pathway was considered to be the sole source of IPP in all living organisms, until several inconsistencies led to the discovery of the MEP pathway in bacteria and plants. The MEP pathway is present in most eubacteria, in unicellular green algae, in the chloroplasts of phototrophic organisms and in some unicellular eukaryotes related to photosynthetic phyla, such as the Plasmodium parasites. The mevalonate pathway is found in animals, fungi, the cytoplasm of phototrophic organisms, archaea, and some eubacteria. A considerable variability exists among archaea, and at least four different variants of the MVA pathway have been described from that kingdom. The eukaryotic variant is rare in archaea, but occurs in members of the order Sulfolobales, such as Sulfolobus solfataricus [PMID 23378249]. While most archaea posses a variant now known as the archaeal pathway [PMID 30224495], a third variant has been described from halophilic archaea such as Haloferax volcanii [PMID 24375100] (that pathway was also found in the eubacterium Roseiflexus castenholzii [PMID 24327557]), and a fourth variant has been described from archaea of the order Thermoplasmatales [PMID 24755225, 25636853]. About This Pathway In eukaryotic cells, the mevalonate pathway leads to phytosterol biosynthesis (plants), ergosterol biosynthesis I and dolichol biosynthesis via the formation of farnesyl diphosphate (FPP). IPP from this pathway is also used to synthesize cytosolic geranylgeranyl pyrophosphate (GGPP), which is used (along with FPP) for the prenylation of proteins. In plants, the mevalonate pathway is also a source of isoprene units for the biosynthesis of a variety of terpenoids (e.g. cytokinins, brassinosteroids, sesquiterpenes, polyprenoids). The enzymes of this pathway have all been isolated and characterized from bacteria. Additionally, a number of plant homologues have been demonstrated to be fully functional, largely through functional complementation of bacterial and yeast mutant strains.

Reaction steps:
1. 2 acetyl-CoA <=> acetoacetyl-CoA + coenzyme A (EC 2.3.1.16, 2.3.1.9)
   enzyme: acetoacetyl-CoA thiolase, encoded by AACT2 (AT5G48230); evidence: PMID 22332816. Note: AACT2 has acetoacetyl-CoA thiolase activity based on its ability to complement a yeast Δerg10 mutant and in vitro assays using recombinant protein [PMID 22332816]. Compared to its Arabidopsis ortholog, AACT1, it has a 6-fold higher catalytic efficiency in vitro (kcat of 503 +/- 26 vs. 87 +/- 5 min -1) [PMID 22332816]. In Arabidopsis, this enzyme likely plays a major role in providing the necessary acetoacetyl-CoA for the cytosolic mevalonate pathway for isoprenoid production. Consistent with this hypothesis RNAi plants with reduced levels of AACT2 have root phytosterol profiles that differ both qualitatively and quantitatively from wild type plants and accompanying phenotypic abornmalities such as decreased cell number, decreased cell size, increased sterility, and reduced seed yield [PMID 22332816]. In addition, aact2 mutants have defects in embryogenesis and male gamete formation. The transcript expression pattern of AACT2 correlates with many of the observed phenotypic defects as high levels of AACT2 promoter-driven GUS expression can be detected in root tips, top stems, young leaves, and anthers. Its protein levels also seem to be higher that that of AACT1 in most parts of the plant [PMID 22332816].
   enzyme: acetoacetyl-CoA thiolase, encoded by AACT1 (AT5G47720); evidence: PMID 22332816. Note: AACT1 has acetoacetyl-CoA thiolase activity based on its ability to complement a yeast Δerg10 mutant and in vitro assays using recombinant protein [PMID 22332816]. Compared to its Arabidopsis ortholog AACT2, it has a 6-fold lower catalytic efficiency in vitro (kcat of 87 +/- 5 vs. 503 +/- 26 min -1) [PMID 22332816]. In Arabidopsis, acetoacetyl-CoA thiolases plays a major role in providing the necessary acetoacetyl-CoA for the cytosolic mevalonate pathway for isoprenoid production. However, given its higher catalytic efficiency and higher level of protein expression throughout much of the plant, AACT2 appears to be the dominant enzyme in vivo. Consistent with this hypothesis RNAi plants with reduced levels of AACT2 have root phytosterol profiles that differ both qualitatively and quantitatively from wild type plants and accompanying phenotypic abornmalities such as decreased cell number, decreased cell size, increased sterility, and reduced seed yield [PMID 22332816]. In addition, aact2 mutants have defects in embryogenesis and male gamete formation. Meanwhile, aact1 mutant plants appear normal and have no obvious aberrant phenotypes. AACT1 promoter GUS experiments suggest that AACT1 expression is likely highest in the vascular system of various organs [PMID 22332816].
2. acetoacetyl-CoA + H2O + acetyl-CoA => H+ + coenzyme A + (S)-3-hydroxy-3-methylglutaryl-CoA (EC 2.3.3.10)
   enzyme: 3-hydroxy-3-methylglutaryl coenzyme A synthase, encoded by BAP1 (AT4G11820); evidence: PMID 8566777, 1685759, 8123686, 15233626. Note: The Arabidopsis thaliana BAP1 gene was heterologously expressed in the Saccharomyces cerevisiae erg11 (deficient in hydroxymethylglutaryl-CoA synthase (HMGS) activity) and erg10 (deficient in acetyl-CoA C-acetyltransferase (AACT) activity). The Arabidopsis gene was only able to complement the erg11 mutation and is therefore thought to only have HMGS activity [PMID 8566777], although it had been previously postulated that in plants both reactions were catalyzed by a single enzyme [PMID 8123686] [PMID 1685759]. The isolation and characterization of hydroxymethylglutaryl-CoA synthase from Brassica juncea demonstrates that the two consecutive steps are carried out by two independent proteins [PMID 15233626].
3. 2 H+ + 2 NADPH + (S)-3-hydroxy-3-methylglutaryl-CoA <=> 2 NADP+ + coenzyme A + (R)-mevalonate (EC 1.1.1.34)
   enzyme: 3-hydroxy-3-methylglutaryl coenzyme A reductase, encoded by HMG1 (AT1G76490); located in endoplasmic reticulum lumen, vacuole; evidence: PMID 2649893, 15618432. Note: The Arabidopsis thaliana HMG1 gene was heterologously expressed in the Saccharomyces cerevisiae hmg- (this strain lacks both hydroxymethylglutaryl-CoA (HMG-CoA) reductase isozymes and is therefore devoid of HMG-CoA reductase activity). The Arabidopsis gene was only able to complement the hmg- mutation and is therefore thought to only have HMG-CoA reductase activity [PMID 2649893]. The HMG1 was found within the ER, and bound to sperical structures located in the cytoplasm and within the central vacuole of differentiating cotyledon cells[PMID 15618432]
   enzyme: 3-hydroxy-3-methylglutaryl coenzyme A reductase, encoded by HMG2 (AT2G17370); evidence: PMID 7780305
4. (R)-mevalonate + ATP <=> H+ + (R)-5-phosphomevalonate + ADP (EC 2.7.1.36)
   enzyme: mevalonate kinase, encoded by MVK (AT5G27450); evidence: PMID 10794536, 7958957. Note: The Arabidopsis thaliana MVK gene was heterologously expressed in two Saccharomyces cerevisiae mutant strains, the temperature-sensitive mutant AO123 (MATα, erg12-1, ura3-1) and a strain containing a disrupted erg12 copy. The Arabidopsis gene restored growth for both strains albeit not to wildtype levels [PMID 7958957]. Mevalonate kinase activity was also detected when the Arabidopsis gene was heterologously expressed in E. coli [PMID 7958957].
5. (R)-5-phosphomevalonate + ATP <=> (R)-mevalonate pyrophosphate + ADP (EC 2.7.4.2)
   enzyme: phosphomevalonate kinase, encoded by AT1G31910
6. (R)-mevalonate pyrophosphate + ATP => phosphate + CO2 + isopentenyl pyrophosphate + ADP (EC 4.1.1.33)
   enzyme: diphosphomevalonate decarboxylase, encoded by AT3G54250
   enzyme: mevalonate diphosphate decarboxylase, encoded by MVD1 (AT2G38700.1)
7. isopentenyl pyrophosphate <=> prenyl pyrophosphate (EC 5.3.3.2)
   enzyme: isopentenyl-diphosphate delta-isomerase, encoded by IPP2 (AT3G02780); evidence: PMID 9484444, 18303110. Note: The Arabidopsis thaliana IPP2 gene was heterologously expressed in E. coli. Clarified crude extracts containing IPP2 were shown to possess isopentenyl diphosphate (IPP) isomerase activity, well above background levels [PMID 9484444]. This enzyme allows for the interconversion of IPP with dimethylallyldiphosphate (DMAPP). There is genetic evidence that this protein functions in the mevalonate pathway I (eukaryotes and bacteria) but not the MEP biosynthetic pathway [PMID 18303110].
   enzyme: isopentenyl diphosphate isomerase, encoded by IPP2 (AT3G02780); evidence: PMID 9484444, 18303110. Note: The Arabidopsis thaliana IPP2 gene was heterologously expressed in E. coli. Clarified crude extracts containing IPP2 were shown to possess isopentenyl diphosphate (IPP) isomerase activity, well above background levels [PMID 9484444]. This enzyme allows for the interconversion of IPP with dimethylallyldiphosphate (DMAPP). There is genetic evidence that this protein functions in the mevalonate pathway I (eukaryotes and bacteria) but not the MEP biosynthetic pathway [PMID 18303110].
   enzyme: isopentenyl-diphosphate delta-isomerase, encoded by IPP1 (AT5G16440); evidence: PMID 9484444, 18303110. Note: The Arabidopsis thaliana IPP1 gene was heterologously expressed in E. coli. Clarified crude extracts containing IPP1 were shown to possess isopentenyl diphosphate (IPP) isomerase activity, well above background levels [PMID 9484444]. This enzyme allows for the interconversion of IPP with dimethylallyldiphosphate (DMAPP). There is genetic evidence that this protein functions in the mevalonate pathway I (eukaryotes and bacteria) but not the MEP biosynthetic pathway [PMID 18303110].
   enzyme: isopentenyl diphosphate isomerase, encoded by IPP1 (AT5G16440); evidence: PMID 9484444, 18303110. Note: The Arabidopsis thaliana IPP1 gene was heterologously expressed in E. coli. Clarified crude extracts containing IPP1 were shown to possess isopentenyl diphosphate (IPP) isomerase activity, well above background levels [PMID 9484444]. This enzyme allows for the interconversion of IPP with dimethylallyldiphosphate (DMAPP). There is genetic evidence that this protein functions in the mevalonate pathway I (eukaryotes and bacteria) but not the MEP biosynthetic pathway [PMID 18303110].

Genes (12): ACAT2, AACT1, HMGS, HMG1, HMG2, MK, AT1G31910, AT3G54250, MVD1, IPP2, IPP1, NUDT3
